Organism: Bos taurus
Type: enzyme
EC: 1.1.1.34
General function: Lipid transport and metabolism

## Associated metabolites
NADPH

## Pathways
(R)-mevalonate biosynthesis; (R)-mevalonate from acetyl-CoA: step 3/3; Metabolic intermediate biosynthesis

Protein: HMGCR protein (gene HMGCR, UniProt A7Z064, BMDBP02249)